Schematic depiction of the NO metabolic pathway
Methylated Arginine Metabolites as Biomarkers for Clinical Status and Response to Type 5 Phosphodiesterase Inhibition in Patients With Fontan Circulation. Ari Cedars, et al. J Am Heart Assoc. 2025 Apr 01;14(7). PMC12132890, F1

ADMA indicates asymmetric dimethyl arginine; PDE5i, type 5 phosphodiesterase; and SDMA, symmetric dimethyl arginine
